enabled by tgfa Drer
GO-CAM causal activity model. Organism: Danio rerio.
Gene products: egfra, tgfa

Activities:
1. molecular sequestering activity, enabled by tgfa [PMID 31763451]
   part of: regulation of circadian sleep/wake cycle, sleep [PMID 31763451]

2. activity of egfra [PMID 31763451]
   part of: regulation of circadian sleep/wake cycle, sleep [PMID 31763451]